Regulog: MalR2 - Thermoanaerobacterales
Species: Thermoanaerobacterales
Database: RegPrecise 3
Biological process: Maltose utilization; Maltodextrin utilization
Effector: Maltose
Regulator family: LacI
Regulator type: Transcription factor
Regulation mode: repressor
Genomes: Thermoanaerobacter ethanolicus X514 (6 genes); Thermoanaerobacter italicus Ab9 (6 genes); Thermoanaerobacter tengcongensis MB4 (6 genes); Caldicellulosiruptor saccharolyticus DSM 8903 (6 genes); Anaerocellum thermophilum DSM 6725 (6 genes)
Most common sites: TTGTGCAAACACTTGCATAA, ATGAGCAAAAGCTTGCAGAA, TTATGCAAACATTTGCATTA, TTGCGCAAAAATTTGCACAA, TTATGAAAGCGATTGCCTAA, TTGCGCAAAAAATTGCACAG

Regulated gene orthologs, most conserved first:
- malE (Maltose/maltodextrin ABC transporter, substrate binding protein): 5 of 5 genomes (Teth514_1181, Thit_1643, TTE1831, Csac_0431, Athe_2574)
- malF (Maltose/maltodextrin ABC transporter, permease protein 1): 5 of 5 genomes (Teth514_1182, Thit_1642, TTE1830, Csac_0427, Athe_2578)
- malG (Maltose/maltodextrin ABC transporter, permease protein 2): 5 of 5 genomes (Teth514_1183, Thit_1641, TTE1829, Csac_0428, Athe_2577)
- glgP2 (Glycogen phosphorylase (EC 2.4.1.1)): 3 of 5 genomes (Teth514_1209, Thit_1602, TTE1805)
- amyA (Cyclomaltodextrin glucanotransferase (EC 2.4.1.19); Maltogenic alpha-amylase (EC 3.2.1.133)): 3 of 5 genomes (Teth514_1180, Thit_1644, TTE1832)
- glgB (Alpha amylase, catalytic region): 2 of 5 genomes (Teth514_1781, Thit_0062)
- glgP1 (Glycogen phosphorylase (EC 2.4.1.1)): 2 of 5 genomes (Csac_0429, Athe_2576)
- malR2 (Maltose/maltodextrin utilization transcriptional regulator MalR, LacI family): 2 of 5 genomes (Csac_0430, Athe_2575)
- amyB (Neopullulanase (EC 3.2.1.135)): 2 of 5 genomes (Csac_0426, Athe_2579)
